# SP100
Organism: Homo sapiens
Identifier: P23497
Protein name: Nuclear autoantigen Sp-100

Regulation collected from pathway and interaction resources:
ATM (Serine-protein kinase ATM) acts on SP100 [SPIKE; PMID 20164059]
CDC20 (Cell division cycle protein 20 homolog) inhibits SP100 [SIGNOR; PMID 22086178]
HIPK2 (Homeodomain-interacting protein kinase 2) acts on SP100 [HPRD, PhosphoPoint; PMID 14647468]
Signalling regulators without a cited paper, each activates SP100: PIM1, STK17A [PhosphoNetworks, Wang]
Signalling regulators without a cited paper, each inhibits SP100: PRAM1 [Wang]
AR (Androgen receptor) regulates transcription of SP100 [HTRIdb; PMID 20610535]
FOXP3 (Forkhead box protein P3) regulates transcription of SP100 [HTRIdb; PMID 20554955]
IRF9 (Interferon regulatory factor 9) induces transcription of SP100 [TRRUST, DoRothEA confidence D; PMID 8681971]
Binding partners, no direction known: ACTN2 [HINT, InnateDB, IntAct; PMID 25910212, 25416956, 31515488]; ARID3A [HPRD, Lit-BM-17, SPIKE; PMID 15017387, 10921892]; CASP8AP2 [HPRD, IntAct, Lit-BM-17, SPIKE; PMID 17245429]; CBX1 [HINT, HuRI; PMID 9636146]; CBX3 [DIP, HINT, HPRD, HuRI, Lit-BM-17, SPIKE; PMID 9636146, 9636147, 16713569]; CBX5 [BioGRID, DIP, HINT, HuRI, IntAct, Lit-BM-17, SPIKE; PMID 11313457, 9636146, 27107012, 32296183, 15882967, 16189514]; GIPC2 [HuRI, IntAct; PMID 25416956, 31515488]; HEMGN [HINT, Lit-BM-17; PMID 22712502, 24740910]; PML [BioGRID, Wang; PMID 21172801]; RANBP2 [BioGRID, HINT; PMID 11792325, 15608651]; SNIP1 [HPRD, SPIKE; PMID 15231748]; SP100 [HINT, HuRI, IntAct, Lit-BM-17; PMID 10212234, 21880768, 27129259, 28436492, 27107012, 32296183]; SUMO1 [HINT, HPRD, HuRI, IntAct, LMPID, Lit-BM-17, SPIKE, Wang; PMID 10212234, 11313457, 16524884, 17491593, 21880768, 16189514, 25416956]; SUMO2 [HINT, HPRD, HuRI, Lit-BM-17; PMID 16524884, 17000644, 21988832]; TRAF3IP3 [HuRI, IntAct; PMID 25416956, 31515488]; UBE2I [HINT, HPRD, Lit-BM-17, SPIKE; PMID 17491593, 18538659, 18691969, 20805487, 28620180, 32001251, 20936779]

Intercellular roles and location: intracellular, receptor